Organism: Mus musculus
Source: CORUM 5.0

Subunits:
Kdm6b
Ppara
Sirt1

Complex: Kdm6b-Ppara-Sirt1 complex